Pathway figure: Characterization of the Human Pancreatic Islet Proteome by Two-Dimensional LC/MS/MS
Paper: Characterization of the Human Pancreatic Islet Proteome by Two-Dimensional LC/MS/MS. Thomas O. Metz, et al. J Proteome Res. ;5(12):3345-3354. PMC2975945, Figure 2
Candidate Homo sapiens genes, from OCR of the figure and alias matching: TF, TIMP1, PIM1

Caption: Those proteins identified in this work by two ore more peptides are shaded in grey.
